Organism: Neisseria meningitidis serogroup C (strain 053442)

Sub-pathway: chorismate from D-erythrose 4-phosphate and phosphoenolpyruvate
Step 2 of 7: 3-dehydroquinate synthase, gene aroB (NMCC_0414), UniProt A9M1U4, EC 4.2.3.4
  7-phospho-2-dehydro-3-deoxy-D-arabino-heptonate = 3-dehydroquinate + phosphate [RHEA:21968]
  Cofactors: Co(2+), Zn(2+), NAD(+)
  Location: Cytoplasm
  Function: Catalyzes the conversion of 3-deoxy-D-arabino-heptulosonate 7-phosphate (DAHP) to dehydroquinate (DHQ).
  Evidence for the pathway: by sequence model
Step 4 of 7: Shikimate dehydrogenase (NADP(+)), gene aroE (NMCC_1783), UniProt A9M2N2, EC 1.1.1.25
  shikimate + NADP(+) = 3-dehydroshikimate + NADPH + H(+) [RHEA:17737]
  Function: Involved in the biosynthesis of the chorismate, which leads to the biosynthesis of aromatic amino acids. Catalyzes the reversible NADPH linked reduction of 3-dehydroshikimate (DHSA) to yield shikimate (SA).
  Evidence for the pathway: by sequence model
Step 5 of 7: Shikimate kinase, gene aroK (NMCC_0415), UniProt A9M1U5, EC 2.7.1.71
  shikimate + ATP = 3-phosphoshikimate + ADP + H(+) [RHEA:13121]
  Cofactors: Mg(2+)
  Location: Cytoplasm
  Function: Catalyzes the specific phosphorylation of the 3-hydroxyl group of shikimic acid using ATP as a cosubstrate.
  Evidence for the pathway: by sequence model
Step 7 of 7: Chorismate synthase, gene aroC (NMCC_1593), UniProt A9M1Q2, EC 4.2.3.5
  5-O-(1-carboxyvinyl)-3-phosphoshikimate = chorismate + phosphate [RHEA:21020]
  Cofactors: FMNH2
  Function: Catalyzes the anti-1,4-elimination of the C-3 phosphate and the C-6 proR hydrogen from 5-enolpyruvylshikimate-3-phosphate (EPSP) to yield chorismate, which is the branch point compound that serves as the starting substrate for the three terminal pathways of aromatic amino acid biosynthesis. This reaction introduces a second double bond into the aromatic ring system.
  Evidence for the pathway: by sequence model

Pathway: chorismate biosynthesis (metabolic intermediate biosynthesis) in Neisseria meningitidis serogroup C (strain 053442).
